Pathway: spermidine degradation
Organism: Wigglesworthia glossinidia brevipalpis

Class: Amine and polyamine degradation

Member: Spermidine N(1)-acetyltransferase, gene speG (WIGBRp0020), UniProt P0DKR8, EC 2.3.1.57
  an alkane-alpha,omega-diamine + acetyl-CoA = an N-acetylalkane-alpha,omega-diamine + CoA + H(+) [RHEA:11116]
  spermidine + acetyl-CoA = N(1)-acetylspermidine + CoA + H(+) [RHEA:28150]
  spermidine + acetyl-CoA = N(8)-acetylspermidine + CoA + H(+) [RHEA:28270]
  spermine + acetyl-CoA = N(1)-acetylspermine + CoA + H(+) [RHEA:33099]
  Location: Cytoplasm
  Function: Involved in the protection against polyamine toxicity by regulating their concentration. Catalyzes the transfer of an acetyl group from acetyl coenzyme A (AcCoA) to the primary amino groups of spermidine to yield N(1)- and N(8)-acetylspermidine. It can also use spermine.
  Evidence for the pathway: by similarity
